Reactions and enzymes of one metabolic pathway
1. (S)-2-ureidoglycine + H2O = (S)-ureidoglycolate + NH3
   enzyme: (S)-ureidoglycine aminohydrolase (EC 3.5.3.26) [Escherichia coli K-12 allE; Arabidopsis thaliana UGLYAH]
   note: natural substrates
   ids: KEGG R05554; MetaCyc URUR-RXN; BRENDA BR50460
2. (S)-ureidoglycolate + H2O = glyoxylate + 2 NH3 + CO2
   enzyme: ureidoglycolate amidohydrolase (EC 3.5.1.116) [Arabidopsis thaliana UAH]
   note: natural substrates
   ids: KEGG R00469; MetaCyc UREIDOGLYCOLATE-HYDROLASE-RXN; SABIO-RK 230; BRENDA BR29521,BS190021
Gene names in square brackets are Swiss-Prot proteins with that EC number.

Pathway: allantoin degradation to glyoxylate II (MetaCyc pathway; reactions matched in BKMS-react)